Organism: Chlamydia trachomatis serovar D (strain ATCC VR-885 / DSM 19411 / UW-3/Cx)

Member: Queuine tRNA-ribosyltransferase, gene tgt (CT_193), UniProt O84196, EC 2.4.2.29
  7-aminomethyl-7-carbaguanine + guanosine(34) in tRNA = 7-aminomethyl-7-carbaguanosine(34) in tRNA + guanine [RHEA:24104]
  Cofactors: Zn(2+)
  Function: Catalyzes the base-exchange of a guanine (G) residue with the queuine precursor 7-aminomethyl-7-deazaguanine (PreQ1) at position 34 (anticodon wobble position) in tRNAs with GU(N) anticodons (tRNA-Asp, -Asn, -His and -Tyr). Catalysis occurs through a double-displacement mechanism. The nucleophile active site attacks the C1' of nucleotide 34 to detach the guanine base from the RNA, forming a covalent enzyme-RNA intermediate. The proton acceptor active site deprotonates the incoming PreQ1, allowing a nucleophilic attack on the C1' of the ribose to form the product. After dissociation, two additional enzymatic reactions on the tRNA convert PreQ1 to queuine (Q), resulting in the hypermodified nucleoside queuosine (7-(((4,5-cis-dihydroxy-2-cyclopenten-1-yl)amino)methyl)-7-deazaguanosine).
  Evidence for the pathway: by sequence model

Pathway: tRNA-queuosine biosynthesis (trna modification) in Chlamydia trachomatis serovar D (strain ATCC VR-885 / DSM 19411 / UW-3/Cx).
